Regulon: DEF1 regulon
Organism: Candida albicans SC5314
Source: YEASTRACT+ (part 2 of 2)
Targets: 2496 genes: 0 with DNA binding evidence, 2496 with expression evidence, 0 with both
Sign: positive means that the factor raises the gene's expression
Systematic name: CR_09880W_A
Product: Def1p

C1_04910C_A, C1_05920W_A, C1_06530C_A, NUO4, C1_08470W_A, C1_08680C_A, C1_08780W_A, PPR13, C1_09020W_A, C1_09210C_A, C1_09430W_A, C1_09650W_A, C1_09820C_A, C1_10280C_A, C1_10310W_A, C1_10820C_A, C1_10840C_A, C1_11290W_A, C1_11320C_A, C1_11390W_A, C1_11510C_A, C1_11730W_A, C1_11890W_A, C1_12170C_A, C1_12250C_A,
C1_12280C_A, C1_12700W_A, C1_13810W_A, C1_14060W_A, C1_14190C_A, C1_14200W_A, C2_00310W_A, C2_00320W_A, C2_00590W_A, C2_00760C_A, C2_01920C_A, C2_01930C_A, C2_02000W_A, ZRT3, C2_02390W_A, C2_02800W_A, C2_02840C_A, C2_03970W_A, C2_04330C_A, C2_06230W_A, C2_06570C_A, C2_06750C_A, C2_06790W_A, C2_06930C_A, ZTA1,
C2_07180W_A, C2_07550W_A, C2_07720C_A, C2_07800W_A, C2_07810W_A, C2_08100W_A, C2_08390W_A, C2_08920W_A, C2_08950W_A, C2_09040W_A, C2_09710C_A, C2_10130W_A, MET32, C3_00300W_A, C3_00630W_A, C3_01020W_A, C3_01170W_A, C3_01720C_A, C3_02290W_A, C3_02330C_A, C3_02720W_A, C3_03410C_A, C3_03430C_A, C3_03510C_A, C3_03530W_A,
C3_03540W_A, C3_04120C_A, C3_05250C_A, C3_05360C_A, C3_05450C_A, C3_05540C_A, C3_05760W_A, HAL3, C3_06290W_A, EVP1, C4_00330C_A, C4_00950C_A, C4_01230C_A, C4_01840C_A, HQD2, MGM1, C4_04160W_A, C4_04330C_A, C4_04500C_A, C4_04980W_A, C4_05440C_A, C4_06660W_A, C4_06730C_A, C4_06960W_A, C5_00400C_A,
C5_00510W_A, C5_00600C_A, C5_01090C_A, C5_01220W_A, C5_01290C_A, C5_01870W_A, C5_02330W_A, C5_03650C_A, C5_03710C_A, C5_03770C_A, C5_03850W_A, C5_04170W_A, C5_04340W_A, CSU57, C5_04890C_A, C5_05350W_A, C5_05460C_A, C6_00270W_A, C6_00890W_A, AIP5, C6_00930C_A, C6_01050W_A, C6_01460C_A, C6_02110W_A, C6_02330W_A,
C6_02790C_A, C6_03040C_A, C6_03260W_A, C6_03300C_A, C6_03310W_A, C6_03430C_A, C6_03440W_A, PHO80, C6_03950C_A, C6_03960W_A, C6_04110W_A, C6_04340W_A, C6_04410C_A, C6_04480C_A, C7_00120W_A, C7_00420C_A, C7_00430W_A, C7_00630C_A, MSC3, C7_01230C_A, C7_01390W_A, C7_01440W_A, C7_01500W_A, C7_01510W_A, C7_01600W_A,
C7_01720W_A, C7_02370W_A, C7_02420C_A, EPT1, C7_02920W_A, C7_02930C_A, C7_03240W_A, C7_03480W_A, C7_03660C_A, CAR2, CAT2, CBP1, CBR1, CCC1, CDC11, CDC15, CDC4, CDC5, CDG1, CDR11, CEK1, CHS6, CHT2, CKB1, CKS1,
CMK2, COQ4, COX13, COX17, COX19, COX6, CPH2, CRL1, CR_00090C_A, CR_00110W_A, CR_00220W_A, CAB3, CR_01720W_A, ATG13, CR_02970C_A, CR_03260W_A, CR_05030W_A, CR_05970C_A, CR_06010W_A, CR_06090W_A, CR_06170W_A, YBH3, CR_06570C_A, CR_07220C_A, CR_07250C_A,
CR_07920W_A, CR_08650C_A, CR_08920W_A, CR_09530C_A, CR_10060W_A, CR_10420W_A, CR_10530W_A, CR_10730C_A, CSO99, CSP2, CTF1, CTM1, CTR1, CUP1, CWH43, CYR1, CYT1, DAD3, DBP5, DCG1, DCK1, DCK2, DEF1, DFI1, DIP5,
DPP3, ECE1, ECI1, ECM14, ECM4, EFT2, EHD3, ERG10, ERG13, ERG26, ERG3, ERG5, EXG2, FAA21, FAA4, FAS1, FBP1, FDH1, FGR27, FGR38, FRE7, FRP3, FUM12, GAC2, GAL1,
GAL10, GCA1, GCV3, GDE1, GFA1, GIT1, GPA2, GPI1, GPI7, GPI8, GPX2, GSC1, GSY1, GYP5, HAK1, HAP41, HEM13, HEX1, HEX3, HGT12, HGT13, HIR1, HNM1, HOF1, HOL4,
HWP1, HYR1, HYR4, IDP2, IHD1, IPT1, IQG1, IRO1, ISN1, IST1, ITR1, KGD1, KIP3, KRS1, LEU5, LIP7, LMO1, LSP1, MAK32, MCR1, MDH1, MEC1, MED16, MES1, MEU1,
MHP1, MID1, MKK2, C5_01700W_A, MPT5, MRPL40, MSM1, MUQ1, NAG1, NBP35, NDE1, NIP100, NMT1, NPL6, NTF2, NUC2, NUO2, OCH1, OLE1, OPT3, ORM1, OSM2, PCD1, PCK1, PEP1,
PEX5, PFK1, PGM2, PHM7, PHO86, PHR1, PLD1, POR1, POX1-3, PRB1, PRE9, PRM9, PSA2, PSP1, PST1, PTC5, PTC7, PTK2, PTP3, PUP3, PUT3, PXA1, PYC2, QCR2, QCR9,
RAD50, RAD59, RAX1, RBD1, RBT1, RBT4, RCT1, RDI1, RFC52, RFX2, RHO2, RHO3, RIB3, RIM1, RIP1, ROM2, RPL10A, RPN6, RPT2, RTA3, RTA4, RTG1, RUB1, RVS167, SAP6,
SBP1, SDH12, SDH2, SEC10, SEC2, SEC22, SEC26, SEC4, SEC8, SEF2, SFT1, SGA1, SMD2, SMF3, SMP2, SNF5, SNO1, SNQ2, SOD1, SOD2, SOD5, SPL1, SPT14, SPT23, SRR1,
SSD1, STE2, STF2, STT4, SUN41, SUR7, TBP1, TEC1, TFB3, THG1, TOM20, TOS1, TPM2, TPS1, TPS2, TRA1, TRY6, TUB1, TUB2, TUS1, UBC8, UBI4, UCF1, UGP1, URA6,
USO1, VAC8, VCX1, VMA11, VMA4, VMA8, VPH2, VPS1, VPS2, VPS27, VTC4, WBP1, WSC1, XYL2, YHB1, YME1, YPT1, YVC1, ZCF27, ZDS1, ZWF1

Microarray analysis - WT vs TF Deletion (indirect evidence; PMID 21512583). Strain SC5314. Condition: Yeast cells grown in YPD at 30°C overnight, then diluted to an OD600 of 0.2 in fresh YPD and incubated at 30°C for approximately 4 h. Then used to infect reconstituted human oral epithelium (RHE) for 1h at 37°C and 5% CO2. Transcription factor gene deletion. Genes negatively regulated (98):
AAT21, ADE17, ADR1, ALS3, ANP1, AOX1, ARG11, ASC1, BMT3, BUD22, BZZ1, C1_00580W_A, C1_00760W_A, C1_03750W_A, C1_04160C_A, C1_09520C_A, C1_10190W_A, C1_13380W_A, C2_00220C_A, ERI1, C2_05300C_A, C2_05490W_A, C2_06530W_A, C2_06650C_A, C2_07760W_A,
C2_08020C_A, C2_08620W_A, C2_09100C_A, C2_09250W_A, C2_09670C_A, ORC2, C3_01150C_A, C3_01420C_A, C3_02290W_A, C3_06040W_A, C4_00750C_A, C4_00810C_A, C4_01840C_A, C4_03410W_A, C4_03730C_A, C4_04750W_A, C5_01310W_A, C5_04050W_A, C6_01020W_A, C6_01780C_A, C6_01890C_A, C6_04370W_A, C7_01150W_A, C7_02350C_A, CAN3,
CAP4, CDC13, CDC46, CHS4, CHT4, CR_01170W_A, CR_02620C_A, CR_03410W_A, SPC97, CR_06920W_A, CR_09350C_A, CR_09500C_A, CWH41, DIE2, ECE1, EFH1, ERB1, EXO1, FCY21, FTH2, FUM12, GIT3, GPI19, GUP1, HNT1,
IML1, MPT5, NOG2, NPL4, OCA1, ORC1, PAM17, PDI1, PSA2, RAD53, RBT1, RNA1, RPL40B, RVS162, SEC8, SIN3, SMC3, SSN3, STE50, STR2, TIM22, TLO16, WSC2

Microarray analysis - WT vs TF Deletion (indirect evidence; PMID 21512583). Strain SC5314. Condition: Grown on plastic in RPMI1640 medium at 37°C, 5% CO2 for 12h. Transcription factor gene deletion. Genes positively regulated (708):
ABD1, ACH1, ACS1, ACS2, ACT1, ADK1, ADR1, AHR1, ALI1, ALS3, ALT1, AMS1, APL4, ARC15, ARD, ARF2, ARF3, ARL1, ARO10, ARP1, ASR3, ATP16, ATP6, AVT7, AYR2,
BBC1, BCR1, BEM2, BGL2, BIG1, BIO2, BMT5, BNA4, BUB1, BZZ1, C1_00320W_A, C1_00420W_A, C1_00450C_A, C1_00460W_A, C1_00580W_A, C1_00830W_A, KRP1, C1_01090C_A, C1_01290C_A, C1_01540W_A, C1_01840C_A, ATG5, C1_02240W_A, C1_02320C_A, C1_02440C_A,
MNN44, PMP5, C1_02740C_A, C1_02890C_A, C1_03180W_A, C1_03330C_A, C1_03410W_A, C1_03720C_A, C1_03870C_A, NUE2, C1_04160C_A, C1_04200C_A, C1_04490W_A, C1_04600C_A, C1_05320C_A, C1_05400C_A, C1_05490C_A, C1_05740C_A, C1_05900W_A, C1_05920W_A, C1_06070W_A, C1_06250W_A, C1_06270W_A, C1_06510C_A, C1_06970C_A,
C1_07160C_A, C1_07220W_A, C1_07360W_A, C1_07630W_A, C1_07780W_A, C1_08140W_A, C1_08340C_A, PRP11, C1_08690W_A, MNN47, C1_09310C_A, EFR3, C1_09470C_A, C1_09550W_A, C1_09650W_A, C1_10960W_A, C1_10980W_A, C1_11250W_A, C1_11580W_A, C1_11620W_A, C1_11730W_A, C1_12250C_A, C1_12280C_A, C1_12840W_A, C1_12880C_A,
C1_12900W_A, C1_13180W_A, C1_13190W_A, C1_13280C_A, C1_13380W_A, C1_13810W_A, C1_14090W_A, C1_14170W_A, C1_14200W_A, C1_14500C_A, C2_00270C_A, C2_00400C_A, C2_00590W_A, C2_00600C_A, C2_00760C_A, VPS54, C2_01250W_A, C2_01340W_A, C2_01630W_A, C2_01660C_A, C2_01690W_A, C2_02120W_A, C2_02280W_A, C2_02390W_A, C2_02670C_A,
C2_03140C_A, C2_03530W_A, C2_03700W_A, C2_03800C_A, C2_03970W_A, C2_04330C_A, C2_04440W_A, C2_04450W_A, C2_04730W_A, C2_04990W_A, C2_05130W_A, ECS2, C2_05570C_A, C2_05760C_A, C2_05990C_A, C2_06080C_A, C2_06270W_A, C2_06320W_A, C2_06490W_A, C2_06530W_A, C2_06570C_A, C2_07390C_A, C2_07430C_A, C2_07510W_A, C2_07580W_A,
C2_07650C_A, C2_07720C_A, C2_07790C_A, C2_08100W_A, C2_08390W_A, C2_08540C_A, C2_08770C_A, C2_09050C_A, C2_09110C_A, C2_09710C_A, C2_09760W_A, C2_09810C_A, C2_09870W_A, C2_10330C_A, C3_00130C_A, C3_00160C_A, C3_00440W_A, C3_00450C_A, C3_00520W_A, C3_00530C_A, C3_00620C_A, C3_00630W_A, C3_00730W_A, C3_01020W_A, C3_01100W_A,
C3_01130C_A, C3_01140W_A, C3_01420C_A, C3_01620W_A, C3_01690W_A, C3_01800C_A, C3_02030W_A, C3_02290W_A, C3_02330C_A, C3_02410C_A, YSY6, C3_02720W_A, NSG2, C3_02910W_A, C3_03150W_A, C3_03190C_A, C3_03460C_A, C3_04440C_A, C3_04630W_A, C3_04690C_A, C3_04740C_A, C3_04970C_A, C3_05060W_A, C3_05090C_A, C3_05760W_A,
C3_06290W_A, C3_06400C_A, C3_06410C_A, C3_06490W_A, C3_06730W_A, DRS2, EVP1, C3_07540C_A, C3_07740W_A, C3_07770C_A, C4_00060W_A, C4_00070C_A, C4_00190W_A, C4_00390W_A, C4_00410W_A, C4_00710W_A, C4_00750C_A, C4_00840W_A, C4_00950C_A, C4_01240C_A, C4_01860C_A, C4_02240C_A, C4_02510W_A, CAC1, C4_03410W_A,
C4_03780C_A, C4_03860C_A, C4_04230W_A, C4_04250W_A, C4_04280C_A, C4_04330C_A, C4_04440W_A, C4_05340W_A, C4_05350W_A, C4_05360C_A, C4_05900C_A, C4_06430C_A, C4_06440C_A, CCJ1, C4_06910W_A, C4_07080C_A, C5_00330C_A, EIP1, C5_00850C_A, C5_01070C_A, PPR4, C5_01290C_A, C5_01440C_A, C5_01530C_A, C5_01960C_A,
C5_02040W_A, C5_02140C_A, C5_02350C_A, SRG1, C5_02390C_A, C5_02560C_A, C5_02690W_A, C5_02740W_A, C5_03040W_A, C5_03120W_A, C5_03260C_A, C5_03430W_A, C5_03650C_A, C5_03710C_A, C5_03780C_A, C5_03810C_A, C5_03930C_A, C5_03960W_A, C5_03980W_A, C5_04320C_A, C5_04530W_A, C5_04890C_A, C5_04940W_A, C5_05020C_A, C5_05350W_A,
C5_05460C_A, RHT1, C6_00400C_A, GPX31, C6_01130W_A, C6_02020C_A, C6_02160W_A, C6_02210W_A, C6_02250W_A, C6_02330W_A, C6_02490C_A, C6_02580W_A, C6_02790C_A, C6_03260W_A, C6_03290W_A, C6_03310W_A, C6_03430C_A, C6_03960W_A, C6_04110W_A, C6_04260C_A, C6_04290W_A, C6_04300W_A, C7_00230W_A, C7_00240W_A, C7_00250C_A,
C7_00350C_A, C7_00420C_A, C7_00430W_A, C7_00610C_A, C7_01040C_A, MSC3, C7_01400C_A, C7_01500W_A, C7_01510W_A, C7_02360W_A, C7_02780W_A, C7_03160W_A, C7_03240W_A, C7_03410C_A, C7_03480W_A, C7_03500W_A, C7_04160W_A, CAR1, CAT2, CBF1, CBP1, CCC1, CCP1, CCS1, CCT5,
CDC10, CDC11, CDC12, CDC13, CDC20, CDC3, CDC4, CDC42, CDC5, CDC50, CDC7, CDL1, CEX1, CHS1, CHS2, CHS4, CIP1, CKS1, CLB2, CMP1, COQ4, COX13, COX15, COX17, COX4,
COX6, COX9, CRC1, CRH11, CR_00090C_A, CR_00310C_A, CR_00720W_A, CR_00990W_A, CR_01070W_A, TAF10, NNF1, CR_01370C_A, CR_01420W_A, CR_01720W_A, CR_02260C_A, CR_02300C_A, CR_02570C_A, CR_02610C_A, CR_02690W_A, CR_03180W_A, CR_03240C_A, CR_03410W_A, CR_03460W_A, CR_03640C_A, CR_03660C_A,
CR_04140W_A, CR_04350C_A, CR_04390C_A, CR_04770C_A, CR_05030W_A, CR_05540C_A, MDM36, CR_05840W_A, CR_06010W_A, CR_06170W_A, CR_07220C_A, CR_07700W_A, CR_07760W_A, CR_07830C_A, CR_08130W_A, CR_08170C_A, CR_08420W_A, CR_08450C_A, CR_08550W_A, UBC9, CR_08620C_A, CR_08640C_A, CR_08710W_A, CR_09010C_A, CR_09040W_A,
CR_09070C_A, UBC7, CR_09440C_A, STU2, CR_09530C_A, CR_09570W_A, CR_09930W_A, CR_09940W_A, CR_10020C_A, CR_10060W_A, PPP1, CR_10730C_A, CR_10760C_A, CR_10800C_A, CSO99, CSP1, CTA26, CTA9, CTM1, CTN1, CTN3, CUE5, CYB2, CYB5, CYC1,
CYC3, CYT2, DAD3, DAO1, DAP1, DBF2, DBF4, DCK1, DCK2, DFI1, DIT2, DJP1, DOT6, DPB4, DPM1, DPP2, DPP3, DPS1-1, DRE2, DUR32, DUR35, DUT1, EAF7, ECE1, ECM33,
EHD3, END3, ERG1, ERG10, ERG11, ERG251, ERG27, ERG4, ERG8, ERP5, ERV46, EST3, EXG2, EXO70, FAA2-1, FAV2, FEN1, FGR34, FGR38, FMP27, FPG1, FRP3, FUM12, GDE1, GDH2,
GEF2, GFA1, GIN1, GNP1, GPA2, GPX2, GRE3, GSY1, GUK1, GWT1, GYP5, HAC1, HCH1, HEM13, HEX1, HGC1, HGT18, HGT4, HGT5, HGT8, HMS1, HOF1, HOL4, HRR25, HST3,
HST7, HTA1, HWP1, HXK1, HYR1, IFE2, IFF5, IFU5, IHD1, INT1, IQG1, IRO1, ISA1, IST1, ITR1, KAR2, KIN3, KIP2, KIP3, KIP4, LPI9, LRG1, LSP1, LTE1, LYS142,
MAD2, MCI4, MCT1, MDG1, MEA1, MED3, MET13, MKK2, MLC1, MOB1, C5_01700W_A, MPS1, MRE11, MRPL19, MRPL33, MRPL40, MRS7, MSF1, MTW1, MYO2, NAD4, NAG6, NAT2, NAT4, NCR1,
NDH51, NIP100, NIT3, NUC2, NUF2, NUO2, OPT3, OPT7, ORC3, PDI1, PEP1, PEP7, PEX2, PEX3, PEX4, PEX5, PFY1, PGA13, PGA33, PGA4, PGA54, PGA59, PGA62, PGM2, PHO13,
PHO85, PKH3, PLB3, PLB5, PLD1, PMA1, PMC1, PMS1, PMT6, POL3, POL30, POX1-3, PPT1, PRP39, PRY1, PSA2, PSD1, PSD2, PTC4, PTC5, PTC7, PTP1, PTP3, PUT1, PUT2,
PXA1, PXA2, QCR9, RAD57, RAD7, RAM1, RAS1, RAX2, RCH1, RDI1, RET2, RFC52, RFX2, RHO2, RIB5, RIC1, RIM1, RIP1, RKI1, RNR22, RPB7, RSN1, RSR1, RTA4, RTG3,
RTS1, RTT109, RVS161, SAP8, SAS2, SCS7, SDH2, SDS22, SEC26, SEC6, SEH1, SFH5, SGO1, SGT1, SIR2, SKP1, KER1, SMF3, SMI1, SMT3, SNO1, SOD1, SOD5, SOL1, SPO7,
SPT14, SPT20, SRB1, SRV2, SSC1, SSN3, STE11, STE18, STF2, STI1, STT4, SUA72, SUR2, SUR7, TEM1, TES15, TLO34, TOS1, TPM2, TPS2, TRP4, TRY2, TUB1, TUB2, TUS1,
TVP18, UBA2, UGP1, UME6, URA6, UTR2, VAC7, VAC8, VAM3, VMA2, VMA4, VMA7, VPS17, VPS27, WBP1, YAE1, YCK2, YEA4, YHB1, YHB5, YKE2, YPT52, YPT72, YVC1, ZCF11,
ZCF14, ZCF23, ZCF28, ZCF3, ZCF39, ZCF7, tK(UUU)6mt, CR_01860W_A

Microarray analysis - WT vs TF Deletion (indirect evidence; PMID 21512583). Strain SC5314. Condition: Yeast cells grown in YPD at 30°C overnight, then diluted to an OD600 of 0.2 in fresh YPD and incubated at 30°C for approximately 4 h. Then used to infect reconstituted human oral epithelium (RHE) for 1h at 37°C and 5% CO2. Transcription factor gene deletion. Genes positively regulated (67):
ADA2, ARP4, ARV1, ASG7, ATO6, AXL1, C1_02490C_A, C1_02500W_A, C1_05520W_A, C1_06250W_A, C1_07220W_A, C1_09020W_A, C1_10280C_A, C1_11370C_A, C1_12110C_A, C1_13180W_A, C2_00750W_A, C2_03410W_A, C2_05770W_A, C2_07610C_A, C3_00420W_A, C3_00620C_A, C3_03980C_A, C3_05510W_A, C3_05540C_A,
C3_06050C_A, C3_06530W_A, C3_07380W_A, C4_00580W_A, C4_01140C_A, C4_02770C_A, C4_03710C_A, C4_04560C_A, C6_00230W_A, C6_01810W_A, C6_02370C_A, C7_01390W_A, C7_01600W_A, C7_02220C_A, CAN1, COX9, CRC1, CR_01180W_A, CR_03020C_A, CR_06820W_A, CR_09070C_A, CR_10020C_A, CTA8, EHT1, FGR13,
FGR28, FZO1, GDH3, LIP1, LIP2, PGA58, PTP3, RAD1, RBT7, RHO2, RPR2, TAF19, TFB3, ULP3, UTP15, ZCF9, C3_07720C_A

Microarray analysis - WT vs TF Deletion (indirect evidence; PMID 21512583). Strain SC5314. Condition: Yeast cells grown in YPD at 30°C overnight, then diluted to an OD600 of 0.2 in fresh YPD and incubated at 30°C for approximately 4 h. Then used to infect reconstituted human oral epithelium (RHE) for 12h at 37°C and 5% CO2. Transcription factor gene deletion. Genes positively regulated (297):
AGC1, AGM1, AGP2, ALP1, AQY1, ARG5,6, ARR3, ASR1, ASR2, ATS1, BAT21, BFA1, BMT4, BUD22, C1_00100C_A, C1_02450C_A, C1_03690W_A, C1_03790C_A, C1_04790W_A, C1_05420W_A, C1_06480C_A, C1_06540C_A, C1_07950C_A, C1_07960W_A, C1_09470C_A,
C1_10110W_A, C1_10440W_A, C1_11200W_A, C1_11560C_A, C1_11610C_A, C1_12630C_A, APL1, C1_14250C_A, C1_14470W_A, C1_14520W_A, C1_14560C_A, C2_00060C_A, HMA1, C2_00630C_A, C2_01140C_A, VPS54, C2_01240C_A, C2_02360C_A, C2_02650C_A, BNA31, C2_03450W_A, C2_04080W_A, C2_04850C_A, SNP1, C2_05750W_A,
C2_05910W_A, C2_06530W_A, C2_07040W_A, HSH49, C2_07240C_A, C2_07740W_A, C2_08100W_A, C2_08150W_A, C2_08180C_A, RHA1, C2_09870W_A, C2_10670W_A, C2_10810W_A, C3_00010C_A, C3_00120W_A, C3_00130C_A, C3_00520W_A, C3_01620W_A, PMP3, C3_02020W_A, C3_02040C_A, PSP2, C3_02340W_A, YSY6, C3_02850C_A,
C3_02880W_A, C3_02890C_A, C3_03370C_A, QCR6, C3_05150W_A, C3_05460W_A, C3_06350W_A, C3_06370C_A, C3_06950W_A, C3_07280C_A, C3_07350W_A, C3_07430W_A, C3_07550C_A, C3_07630C_A, C3_07670W_A, C3_07820W_A, C3_07930C_A, C4_00590C_A, C4_00610W_A, C4_01020C_A, C4_01280C_A, C4_02260C_A, C4_02330C_A, C4_03480C_A, C4_04240C_A,
C4_04520W_A, C4_06370C_A, C4_06840W_A, C4_06850C_A, C4_06860C_A, C5_01420W_A, C5_02350C_A, C5_02590C_A, C5_02780W_A, C5_03950W_A, C5_04030W_A, C5_04900C_A, C5_05510C_A, C6_00290W_A, C6_01360W_A, C6_01560W_A, C6_01590W_A, C6_02190C_A, C6_02250W_A, C6_02560W_A, C6_04650W_A, C7_00030W_A, C7_00910C_A, C7_01050W_A, C7_01270C_A,
QCE1, C7_02610C_A, SDD3, C7_03620C_A, CAM1-1, CCC2, CDC34, CDC73, CHT3, CPA1, CPA2, CRM1, CR_00060C_A, CR_00840C_A, GPI15, CR_01490C_A, CR_03330W_A, CR_04110W_A, CR_06850C_A, CR_07080W_A, CR_08330W_A, CR_08380C_A, UBC9, CR_08980C_A, CR_09640C_A,
CR_09990W_A, CR_10200W_A, CR_10470C_A, BPL1, CR_10630W_A, SMD1, CTA24, CWH8, CYS3, DBP3, DBP7, DBP8, DCW1, DHH1, DRS1, DUR35, EHT1, EMC9, ENT3, EPL1, ERG25, ERV46, EST1, FEN1, FGR41,
FGR50, FLC1, FPG1, GIT1, GLN1, GOR1, GPD2, GPI13, GRE2, GTT1, GTT13, GUA1, HAC1, HAL9, HGT10, HIS1, HMT1, HOM3, HRR25, HXK1, HXT5, IFE1, KAR5, KRE9, LSM6,
LYS22, MAE1, MCM1, MDG1, MET16, MIS12, MNN1, MPP10, MSN4, MSN5, MSS11, NAB3, NAG6, NAT2, NEP1, NHX1, NIK1, NOC4, NOP10, NOP4, NRG1, NSA2, OYE2, PAN6, PES1,
PEX22, PHR2, PIR1, PMI1, PRA1, PRE1, PTC2, RAD3, RAD32, RBE1, RBT5, REI1, RER2, RGD3, RHR2, RPA34, RPL82, RPO21, RPP2A, RPP2B, RRN3, RRP15, RTA2, SAM2, SAP3,
SEC14, SEC34, SEC65, SER33, SET3, SFL1, SFP1, SFU1, SIM1, SLA1, SNF1, SNF2, SOU1, SPT6, STD1, STP2, SUL2, SWR1, TAF4, TBF1, TCO89, TGL99, THI6, TIF35, TLO5,
TLO7, TOM40, TPD3, TRM9, TYE7, UGA1, UTP18, UTP4, WOR2, WOR4, YAE1, YCP4, YHM2, YST1, YTA6, YTM1, ZCF21, ZCF35, ZRT101, tI(GAU)1mt, tP(UGG)6mt, tY(GUA)5mt
